CAV1 (Homo sapiens): relations recorded in Comparative Toxicogenomics Database
This database curates links between chemicals and genes. Its gene-to-gene pairs are inferred by rule, often only because both genes are linked to the same chemical, so the cited papers may not show a direct effect.

CAV1 catalyses a step that precedes the step catalysed by AGT [PMID 17666345, 18296501]; IFNG [PMID 18296501, 28242320, 34352350]; INS [PMID 18296501, 20960276, 26364587]; MPO [PMID 18296501, 34085520]; NOS3 [PMID 18296501, 20562903]; TNF [PMID 18296501, 32613688].
CAV1 changes the state of AKT1; BID [PMID 15126337, 18296501]; CASP3 [PMID 10222263, 15126337, 18296501]; CASP7 [PMID 10222263, 18296501]; CCL5 [PMID 13678430, 18296501]; CXCL10 [PMID 13678430, 18296501]; CYCS [PMID 10222263, 10356289, 10358093, 18296501]; GUCY1A1 [PMID 18296501]; GUCY1B1 [PMID 18296501]; HPRT1 [PMID 18296501, 22303861, 28454271]; IDO1 [PMID 16834326, 18296501]; IFNG [PMID 13678430, 18296501]; IL10 [PMID 13678430, 18296501]; IL5 [PMID 13678430, 18296501]; MAPK1 [PMID 12640124, 35257817]; MAPK3 [PMID 12640124, 35257817]; MT1A [PMID 10548558, 18296501]; NR1H4 [PMID 14647059, 19445040]; PARP1 [PMID 10811113, 15126337, 16024610, 18296501, 35622184]; PRKCD; PTK2 [PMID 9388267, 9706149, 9755104, 10811113, 10828028, 12606818 and 6 more]; RELA [PMID 35349355]; SLCO1B1 [PMID 14647059, 31254566]; TK1 [PMID 18296501, 22303861, 28454271]; TNF [PMID 10187805, 13678430, 15793306, 18296501].
CAV1 controls consumption of ethanol [PMID 18296501].
CAV1 controls expression of ACE2; CCL2 [PMID 33469865]; CXCL8 [PMID 33469865]; CYBB [PMID 24835767]; CYP3A4; ENPP2 [PMID 29940203]; FYN; ICAM1 [PMID 35349355]; IL1B [PMID 35349355]; IL6 [PMID 33469865, 35349355]; KEAP1; NFKBIA [PMID 35349355]; NOX1 [PMID 24835767]; NOX4 [PMID 24835767]; PPME1 [PMID 35349355]; TGFB2 [PMID 35349355]; TGFBR2 [PMID 31381904]; TJP1 [PMID 35257817]; TNF [PMID 35349355]; VCAM1 [PMID 35349355].
CAV1 controls production of nitric oxide [PMID 18296501].
CAV1 has its expression controlled by EGF [PMID 19816600]; FSHB [PMID 18535249]; IL1B; NAT10 [PMID 35877022]; NFE2L2 [PMID 23023193]; NOG [PMID 27188386]; PPARA [PMID 19710929]; SP1 [PMID 10684646].
CAV1 has its state changed by AKR1C3 [PMID 21705337, 21910479, 25512378]; AKR7A2 [PMID 21705337, 21910479, 25512378]; ALB [PMID 11961005, 21705337, 25512378]; ALOX5 [PMID 10698703, 21705337, 25512378]; AOC3 [PMID 16081681, 21705337, 25512378]; APP [PMID 12192006, 21705337, 24276282, 25512378]; AQP7 [PMID 11972053, 32406909]; AQP9 [PMID 11972053, 19341753, 32406909]; AS3MT [PMID 28537708, 32406909]; ATP7A [PMID 21705337, 25512378, 29058724]; CAT [PMID 7491977, 9825118, 11297530, 11641398, 18930813, 19231354 and 8 more]; CSF2 [PMID 21705337, 25512378, 37871686]; CTSL [PMID 23968587, 32406909]; CYP1A1 [PMID 21705337, 25061110, 25512378]; CYP1A2 [PMID 21705337, 25061110, 25512378]; CYP2C9 [PMID 21705337, 25061110, 25512378]; CYP2D6 [PMID 21705337, 25061110, 25512378]; CYP2E1 [PMID 21705337, 25061110, 25512378]; CYP3A4 [PMID 21705337, 25061110, 25512378]; CYP4A11 [PMID 21705337, 25061110, 25512378]; DCXR [PMID 21705337, 25512378, 28595002]; GPX1 [PMID 8824885, 21705337, 25512378]; GSTO1 [PMID 16930657, 32406909]; HTN3 [PMID 18975018, 21705337, 25512378]; IAPP [PMID 21705337, 23793354, 25512378].
CAV1 has its state changed by IFNG [PMID 21705337, 24518246, 25512378]; IGF1 [PMID 21705337, 22843358, 25512378]; IL13 [PMID 21705337, 24518246, 25512378]; IL1B [PMID 10802230, 21705337, 25512378]; INS [PMID 12036959, 16388599, 21705337, 22031853, 25512378]; NQO1 [PMID 9343371, 15044633, 21705337, 25512378]; PNP [PMID 12928150, 19248796, 32406909]; POR [PMID 20561902, 21215309, 21705337, 25061110, 25512378, 27558805 and 1 more]; PRDX1 [PMID 21705337, 25512378]; PRKCD [PMID 21705337, 25512378, 25523949]; PRNP [PMID 17112476, 21705337, 25512378]; SIRT6 [PMID 21705337, 25512378, 36356655]; SLC45A4 [PMID 21705337, 25512378, 29058724]; SLCO1B1 [PMID 16479312, 32406909]; SNCA [PMID 21705337, 25512378]; SOD1 [PMID 8824885, 21705337, 25512378]; SOD2 [PMID 10464329, 11297530, 12538496, 16162655, 16910777, 18930813 and 6 more]; TNF [PMID 7534305, 9374527, 10802230, 12723939, 19608869, 20978231 and 2 more]; VEGFA [PMID 21705337, 25512378, 31162603].
CAV1 is affected by (-)-anisomycin [PMID 23246481]; (R,R,R)-alpha-tocopherol [PMID 27257344]; 1,1-bis(2-aminoethyl)-2-hydroxy-3-oxotriazane [PMID 19706615]; 13-HPODE [PMID 27257344]; 17beta-estradiol [PMID 18296501, 19619570, 27174447, 29113915, 31646340]; 2,3,7,8-tetrachlorodibenzodioxine [PMID 19619570, 20106945, 22298810, 23152189, 34747641]; 22-Hydroxycholesterol [PMID 15314095]; 3,3',4,4',5-pentachlorobiphenyl [PMID 24709675]; 3-Nitrobenzanthrone [PMID 34036453]; 4,4'-sulfonyldiphenol [PMID 31601247, 31945527]; 5-aza-2'-deoxycytidine [PMID 16367923, 17064661]; 5-fluorouracil [PMID 15352031, 24737281]; Arsenic Trioxide [PMID 15725085, 17512576, 22521957, 26238599, 28521025]; Bisphenol A diglycidyl ether [PMID 16806087]; Bisphenol B [PMID 34186270]; CGP 52608 [PMID 28238834]; GW 9662 [PMID 15314095]; Glucose [PMID 19816600, 31655124]; Glutathione ethyl ester [PMID 35349355]; L-ascorbic acid [PMID 35349355]; N-acetyl-L-cysteine [PMID 18507034, 21148404, 35349355]; N-acetylsphingosine [PMID 12640124]; N-benzyloxycarbonyl-L-leucyl-L-leucyl-L-leucinal [PMID 19706615]; N-methyl-D-aspartic acid [PMID 35257817]; N-nitrosodiethylamine [PMID 21527772, 24535843].
CAV1 is affected by NS-398 [PMID 18848576]; PP2 [PMID 30261222]; Resveratrol [PMID 18296501, 19167446, 19321006]; Rosiglitazone [PMID 15314095, 16386711, 16806087, 17245590, 18507034]; S-(1,2-dichlorovinyl)-L-cysteine [PMID 33725128, 35811015]; SB 203580 [PMID 17108117, 25512378]; Vitamin E [PMID 35349355]; acrolein [PMID 32699268]; actinomycin D [PMID 15314095]; aflatoxin B1 [PMID 27153756]; all-trans-retinoic acid [PMID 21934132]; alpha-pinene [PMID 32699268]; aminoguanidine [PMID 19706615]; arsenite(3-) [PMID 31646340, 32406909]; atrazine [PMID 22378314]; benzo[a]pyrene [PMID 19770486, 20106945, 26657896, 27901495]; benzo[a]pyrene diol epoxide I [PMID 19150397]; beta-carotene [PMID 26733226]; bis(2-ethylhexyl) phthalate [PMID 31163220]; bisphenol A [PMID 29113915, 30951980, 31601247, 32028606, 34186270, 37581432]; bisphenol F [PMID 34186270]; butan-1-ol [PMID 29432896]; cadmium atom [PMID 31646340]; cadmium dichloride [PMID 26472689]; cadmium nitrate [PMID 19061949].
CAV1 is affected by caffeine [PMID 31195006]; calcitriol [PMID 20371703]; camptothecin [PMID 30720231]; carbamazepine [PMID 25979313]; carboxy-PTIO [PMID 19706615]; celecoxib [PMID 18848576]; chloropicrin [PMID 26352163, 28476498]; ciprofloxacin [PMID 26947806]; cisplatin [PMID 27392435, 30871063]; clofibrate [PMID 17961437]; cobalt dichloride [PMID 19320972]; coumestrol [PMID 19167446]; cycloheximide [PMID 15314095]; cyclosporin A [PMID 20106945, 27989131]; cylindrospermopsin [PMID 24921660]; cyproconazole [PMID 26238599]; depsipeptide [PMID 17064661]; desferrioxamine B [PMID 16927372]; dexamethasone [PMID 23426970, 25047013]; diallyl disulfide [PMID 20229525]; diallyl trisulfide [PMID 20229525]; diethylstilbestrol [PMID 21658437, 36621641]; dioxygen [PMID 18717816]; dorsomorphin [PMID 27188386]; equol [PMID 16840783].
CAV1 is affected by ethanol [PMID 15963989]; ethyl methanesulfonate [PMID 23649840]; fenofibrate [PMID 15314095]; formaldehyde [PMID 23649840]; fulvestrant [PMID 31601247, 31646340]; gefitinib [PMID 19288272]; genistein [PMID 22228119]; geranylgeraniol [PMID 15314095]; glycidyl methacrylate [PMID 36641056]; hexadecanoic acid [PMID 28073184]; hydrogen peroxide [PMID 12134086, 17108117, 18385095, 21148404, 21705337, 23246481 and 1 more]; ivermectin [PMID 32959892]; ketoconazole [PMID 36621641]; lipopolysaccharide [PMID 26357463, 35811015]; lithocholic acid [PMID 20371703]; lysophosphatidylcholine [PMID 27257344]; mercury dibromide [PMID 26272509, 27188386]; methotrexate [PMID 21678067]; methyl methanesulfonate [PMID 23649840]; methylisothiazolinone [PMID 29110394]; mifepristone [PMID 15674352]; miquelianin [PMID 27257344]; nimesulide [PMID 18848576]; nitric oxide [PMID 19706615]; nitroprusside [PMID 19706615].
CAV1 is affected by nystatin [PMID 17876056]; ouabain [PMID 28795476]; ozone [PMID 32699268]; paracetamol [PMID 21420995, 29067470]; phenethyl isothiocyanate [PMID 26678675]; phenylmercury acetate [PMID 26272509, 27188386]; pioglitazone [PMID 17961437]; pirinixic acid [PMID 19710929]; piroxicam [PMID 21858171]; progesterone [PMID 15674352, 20631399]; quercetin [PMID 12134086, 17108117, 18385095, 27257344]; raloxifene hydrochloride [PMID 14699072]; rebaudioside A [PMID 31655124]; silicon dioxide [PMID 25895662, 28425640]; silver molecular entity [PMID 29703973]; simvastatin [PMID 19816600]; sodium arsenite [PMID 16014739, 34032870]; steviol [PMID 31655124]; stevioside [PMID 31655124]; tamoxifen [PMID 14699072, 19288272]; tert-butyl hydroperoxide [PMID 15963989]; testosterone [PMID 18535249]; theophylline [PMID 16083514]; titanium dioxide [PMID 30910687]; toluene 2,4-diisocyanate [PMID 30261222].
CAV1 is affected by triadimefon [PMID 26238599, 26705709]; trichostatin A [PMID 24935251, 26238599, 26272509, 27188386]; triclosan [PMID 30510588]; tyrphostin AG 1478 [PMID 18507034]; valproic acid [PMID 15901671, 23179753, 24383497, 24935251, 25979313, 26238599 and 5 more]; volatile organic compound [PMID 32699268]; vorinostat [PMID 26272509]; wogonin [PMID 23246481]; wortmannin [PMID 12640124].
CAV1 is in a complex with CAVIN1; ESR1 [PMID 19595769]; G3BP1; NOS3 [PMID 11425855, 16807357, 17127434]; RORA; SIRT1; SRC.